# rorab, RAR-related orphan receptor A, paralog b (Danio rerio)

Lipid-related gene in the LIPID MAPS Proteome Database (LMP012005). Gene ID 554722. UniProt Q7ZU39.

Synonyms: Rora; zgc:55954; wu:fq24g04
Similarity: Belongs to the nuclear hormone receptor family.
Similarity: Contains nuclear receptor DNA-binding domain.
GO function: ligand-activated sequence-specific DNA binding RNA polymerase II transcription factor activity (IEA); sequence-specific DNA binding (IEA); steroid hormone receptor activity (IEA); zinc ion binding (IEA)
GO component: nucleus (IEA)
Domains: Nuclear hormone receptor, ligand-binding; Nuclear hormone receptor, ligand-binding, core; ROR_rcpt; Steroid hormone receptor; Zinc finger, NHR/GATA-type; Zinc finger, nuclear hormone receptor-type